Relations of Homo sapiens CHCHD2P6 in Comparative Toxicogenomics Database, through Pathway Commons

CHCHD2P6 is affected by chloropicrin [PMID 26352163]; ethanol [PMID 29432896]; isobutanol [PMID 29432896].